spermine + 2 O2 + 2 H2O = spermine dialdehyde + 2 H2O2 + 2 NH4(+)
Rhea reaction RHEA:69136

Left side:
- spermine [spermine(4+)]: CHEBI:45725; formula C10H30N4, charge 4; SMILES [NH3+]CCC[NH2+]CCCC[NH2+]CCC[NH3+]
- 2 x O2 [dioxygen]: CHEBI:15379; formula O2, charge 0; SMILES O=O
- 2 x H2O [water]: CHEBI:15377; formula H2O, charge 0; SMILES O
Right side:
- spermine dialdehyde [spermine dialdehyde(2+)]: CHEBI:180902; formula C10H22N2O2, charge 2; SMILES O=CCC[NH2+]CCCC[NH2+]CCC=O
- 2 x H2O2 [hydrogen peroxide]: CHEBI:16240; formula H2O2, charge 0; SMILES OO
- 2 x NH4(+) [ammonium]: CHEBI:28938; formula H4N, charge 1; SMILES [NH4+]
Reaction SMILES (left to right): [NH3+]CCC[NH2+]CCCC[NH2+]CCC[NH3+].O=O.O=O.[H]O[H].[H]O[H]>>O=CCC[NH2+]CCCC[NH2+]CCC=O.[H]OO[H].[H]OO[H].[H][N+]([H])([H])[H].[H][N+]([H])([H])[H]
Status: approved, chemically balanced.
Gene Ontology function: GO:0008131 primary methylamine oxidase activity
Specific form of: a primary methyl amine + O2 + H2O = an aldehyde + H2O2 + NH4(+) (RHEA:16153)

Literature: PMID:14209948, PMID:15592759
